RHEA:21096: 3-dehydroquinate dehydratase (part 3 of 3)

Enzyme classification: EC 4.2.1.10, 3-dehydroquinate dehydratase
Equation: 3-dehydroquinate = 3-dehydroshikimate + H2O
Participants:
- 3-dehydroquinate: CHEBI:32364; formula C7H9O6, charge -1; SMILES O=C1C[C@@](O)(C(=O)[O-])C[C@@H](O)[C@@H]1O
- 3-dehydroshikimate: CHEBI:16630; formula C7H7O5, charge -1; SMILES O=C([O-])C1=CC(=O)[C@@H](O)[C@H](O)C1
- H2O [water]: CHEBI:15377; formula H2O, charge 0; SMILES O
Reaction SMILES (left to right): O=C1C[C@@](O)(C(=O)[O-])C[C@@H](O)[C@@H]1O>>O=C([O-])C1=CC(=O)[C@@H](O)[C@H](O)C1.[H]O[H]
Status: approved, chemically balanced.
Gene Ontology function: GO:0003855 3-dehydroquinate dehydratase activity
Cross-references: M-CSA M0054; M-CSA M0055; EcoCyc 3-DEHYDROQUINATE-DEHYDRATASE-RXN; MetaCyc 3-DEHYDROQUINATE-DEHYDRATASE-RXN; KEGG R03084

- Pseudomonas syringae pv. tomato (strain ATCC BAA-871 / DC3000): aroQ, 3-dehydroquinate dehydratase (Q87VS6; by sequence model)
- Psychromonas ingrahamii (strain DSM 17664 / CCUG 51855 / 37): aroQ, 3-dehydroquinate dehydratase (A1SZA3; by sequence model)
- Pyrenophora tritici-repentis (strain Pt-1C-BFP) (Wheat tan spot fungus) (Drechslera tritici-repentis): qutE, Catabolic 3-dehydroquinase (B2WGR9; by sequence model)
- Pyricularia oryzae (strain 70-15 / ATCC MYA-4617 / FGSC 8958) (Rice blast fungus) (Magnaporthe oryzae): qutE, Catabolic 3-dehydroquinase (A4QYU7; by sequence model); MGG_01128, Pentafunctional AROM polypeptide (A4RD09; by sequence model)
- Pyrobaculum aerophilum (strain ATCC 51768 / DSM 7523 / JCM 9630 / CIP 104966 / NBRC 100827 / IM2): aroD, 3-dehydroquinate dehydratase (Q8ZW59; by sequence model)
- Pyrococcus abyssi (strain GE5 / Orsay): aroD, 3-dehydroquinate dehydratase (Q9V1H8; by sequence model)
- Pyrococcus furiosus (strain ATCC 43587 / DSM 3638 / JCM 8422 / Vc1): aroD, 3-dehydroquinate dehydratase (Q8U0A7; by sequence model)
- Ralstonia nicotianae (strain ATCC BAA-1114 / GMI1000) (Ralstonia solanacearum): aroQ2, 3-dehydroquinate dehydratase 2 (Q8XQ89); aroQ1, 3-dehydroquinate dehydratase 1 (Q8XVP5)
- Ralstonia pickettii (strain 12J): aroQ, 3-dehydroquinate dehydratase (B2UCE8; by sequence model)
- Rhizobium etli (strain CIAT 652): aroQ, 3-dehydroquinate dehydratase (B3PXY7; by sequence model)
- Rhizobium johnstonii (strain DSM 114642 / LMG 32736 / 3841) (Rhizobium leguminosarum bv. viciae): aroQ, 3-dehydroquinate dehydratase (Q1MHI1; by sequence model)
- Rhizobium meliloti (strain 1021) (Ensifer meliloti) (Sinorhizobium meliloti): aroQ, 3-dehydroquinate dehydratase (Q92QJ9; by sequence model)
- Rhodopseudomonas palustris (strain ATCC BAA-98 / CGA009): aroQ, 3-dehydroquinate dehydratase (Q6N726; by sequence model)
- Rhodopseudomonas palustris (strain BisA53): aroQ, 3-dehydroquinate dehydratase (Q07MB1; by sequence model)
- Rhodopseudomonas palustris (strain BisB18): aroQ, 3-dehydroquinate dehydratase (Q213M1; by sequence model)
- Rhodopseudomonas palustris (strain HaA2): aroQ, 3-dehydroquinate dehydratase (Q2IVP0; by sequence model)
- Rhodopseudomonas palustris (strain TIE-1): aroQ, 3-dehydroquinate dehydratase (B3QH35; by sequence model)
- Roseiflexus castenholzii (strain DSM 13941 / HLO8): aroQ, 3-dehydroquinate dehydratase (A7NQC5; by sequence model)
- Roseiflexus sp. (strain RS-1): aroQ, 3-dehydroquinate dehydratase (A5UYA1; by sequence model)
- Ruegeria pomeroyi (strain ATCC 700808 / DSM 15171 / DSS-3) (Silicibacter pomeroyi): aroQ, 3-dehydroquinate dehydratase (Q5LRZ7; by sequence model)
- Ruegeria sp. (strain TM1040) (Silicibacter sp.): aroQ, 3-dehydroquinate dehydratase (Q1GJU6; by sequence model)
- Saccharolobus solfataricus (strain ATCC 35092 / DSM 1617 / JCM 11322 / P2) (Sulfolobus solfataricus): aroD, 3-dehydroquinate dehydratase (Q980I4; by sequence model)
- Saccharomyces cerevisiae (strain ATCC 204508 / S288c) (Baker's yeast): ARO1, Pentafunctional AROM polypeptide (P08566; by sequence model)
- Saccharomyces cerevisiae (strain JAY291) (Baker's yeast): ARO1, Pentafunctional AROM polypeptide (C7GIN5; by sequence model)
- Saccharomyces cerevisiae (strain Lalvin EC1118 / Prise de mousse) (Baker's yeast): ARO1, Pentafunctional AROM polypeptide (C8Z543; by sequence model)
- Saccharomyces cerevisiae (strain RM11-1a) (Baker's yeast): ARO1, Pentafunctional AROM polypeptide (B3LGE9; by sequence model)
- Saccharomyces cerevisiae (strain YJM789) (Baker's yeast): ARO1, Pentafunctional AROM polypeptide (A6ZY89; by sequence model)
- Saccharophagus degradans (strain 2-40 / ATCC 43961 / DSM 17024): aroQ, 3-dehydroquinate dehydratase (Q21MK4; by sequence model)
- Saccharopolyspora erythraea (strain ATCC 11635 / DSM 40517 / JCM 4748 / NBRC 13426 / NCIMB 8594 / NRRL 2338): aroQ, 3-dehydroquinate dehydratase (A4FBE9; by sequence model)
- Salinispora arenicola (strain CNS-205): aroQ, 3-dehydroquinate dehydratase (A8LY09; by sequence model)
- Salinispora tropica (strain ATCC BAA-916 / DSM 44818 / JCM 13857 / NBRC 105044 / CNB-440): aroQ, 3-dehydroquinate dehydratase (A4X610; by sequence model)
- Salmonella agona (strain SL483): aroD, 3-dehydroquinate dehydratase (B5F7D7; by sequence model)
- Salmonella choleraesuis (strain SC-B67): aroD, 3-dehydroquinate dehydratase (Q57PS8; by sequence model)
- Salmonella dublin (strain CT_02021853): aroD, 3-dehydroquinate dehydratase (B5FJ82; by sequence model)
- Salmonella enteritidis: aroD, 3-dehydroquinate dehydratase (Q9RN77; by sequence model)
- Salmonella enteritidis PT4 (strain P125109): aroD, 3-dehydroquinate dehydratase (B5QVU3; by sequence model)
- Salmonella gallinarum (strain 287/91 / NCTC 13346): aroD, 3-dehydroquinate dehydratase (B5RAU8; by sequence model)
- Salmonella heidelberg (strain SL476): aroD, 3-dehydroquinate dehydratase (B4TGJ6; by sequence model)
- Salmonella paratyphi A (strain ATCC 9150 / SARB42): aroD, 3-dehydroquinate dehydratase (Q5PH79; by sequence model)
- Salmonella paratyphi B (strain ATCC BAA-1250 / SPB7): aroD, 3-dehydroquinate dehydratase (A9N159; by sequence model)
- Salmonella schwarzengrund (strain CVM19633): aroD, 3-dehydroquinate dehydratase (B4TUS2; by sequence model)
- Scheffersomyces stipitis (strain ATCC 58785 / CBS 6054 / NBRC 10063 / NRRL Y-11545) (Yeast) (Pichia stipitis): ARO1, Pentafunctional AROM polypeptide (A3LSZ2; by sequence model); DQD1, Catabolic 3-dehydroquinase (A3LYE4; by sequence model)
- Schizosaccharomyces japonicus (strain yFS275 / FY16936) (Fission yeast): aro1, Pentafunctional AROM polypeptide (B6JVD0; by sequence model)
- Schizosaccharomyces pombe (strain 972 / ATCC 24843) (Fission yeast): aro1, Pentafunctional AROM polypeptide (Q9P7R0; by sequence model)
- Sclerotinia sclerotiorum (White mold) (Whetzelinia sclerotiorum): Pentafunctional AROM polypeptide (Q5XNP0; by sequence model)
- Sclerotinia sclerotiorum (strain ATCC 18683 / 1980 / Ss-1) (White mold) (Whetzelinia sclerotiorum): SS1G_13550, Pentafunctional AROM polypeptide (A7F7H0; by sequence model); qutE, Catabolic 3-dehydroquinase (A7F996; by sequence model)
- Shewanella baltica (strain OS155 / ATCC BAA-1091): aroQ, 3-dehydroquinate dehydratase (A3CZT7; by sequence model)
- Shewanella baltica (strain OS185): aroQ, 3-dehydroquinate dehydratase (A6WT39; by sequence model)
- Shewanella baltica (strain OS195): aroQ, 3-dehydroquinate dehydratase (A9L4M4; by sequence model)
- Shewanella baltica (strain OS223): aroQ, 3-dehydroquinate dehydratase (B8ECJ0; by sequence model)
- Shewanella denitrificans (strain OS217 / ATCC BAA-1090 / DSM 15013): aroQ, 3-dehydroquinate dehydratase (Q12J15; by sequence model)
- Shewanella frigidimarina (strain NCIMB 400): aroQ, 3-dehydroquinate dehydratase (Q07X44; by sequence model)
- Shewanella halifaxensis (strain HAW-EB4): aroQ, 3-dehydroquinate dehydratase (B0TS36; by sequence model)
- Shewanella loihica (strain ATCC BAA-1088 / PV-4): aroQ, 3-dehydroquinate dehydratase (A3QID1; by sequence model)
- Shewanella oneidensis (strain ATCC 700550 / JCM 31522 / CIP 106686 / LMG 19005 / NCIMB 14063 / MR-1): aroQ, 3-dehydroquinate dehydratase (Q8EJF5; by sequence model)
- Shewanella piezotolerans (strain WP3 / JCM 13877): aroQ, 3-dehydroquinate dehydratase (B8CTL3; by sequence model)
- Shewanella putrefaciens (strain CN-32 / ATCC BAA-453): aroQ, 3-dehydroquinate dehydratase (A4YAS7; by sequence model)
- Shewanella sediminis (strain HAW-EB3): aroQ, 3-dehydroquinate dehydratase (A8G0R9; by sequence model)
- Shewanella sp. (strain ANA-3): aroQ, 3-dehydroquinate dehydratase (A0KSI2; by sequence model)
- Shewanella sp. (strain MR-4): aroQ, 3-dehydroquinate dehydratase (Q0HMX6; by sequence model)
- Shewanella sp. (strain MR-7): aroQ, 3-dehydroquinate dehydratase (Q0HQV5; by sequence model)
- Shewanella sp. (strain W3-18-1): aroQ, 3-dehydroquinate dehydratase (A1RFJ9; by sequence model)
- Shewanella woodyi (strain ATCC 51908 / MS32): aroQ, 3-dehydroquinate dehydratase (B1KR25; by sequence model)
- Shigella boydii serotype 18 (strain CDC 3083-94 / BS512): aroD, 3-dehydroquinate dehydratase (B2U2J7; by sequence model)
- Shigella boydii serotype 4 (strain Sb227): aroD, 3-dehydroquinate dehydratase (Q321F0; by sequence model)
- Shigella dysenteriae: aroD, 3-dehydroquinate dehydratase (O87007; by sequence model)
- Shigella dysenteriae serotype 1 (strain Sd197): aroD, 3-dehydroquinate dehydratase (Q32GE2; by sequence model)
- Shigella flexneri: aroD, 3-dehydroquinate dehydratase (Q83RA1; by sequence model)
- Shigella flexneri serotype 5b (strain 8401): aroD, 3-dehydroquinate dehydratase (Q0T478; by sequence model)
- Shigella sonnei (strain Ss046): aroD, 3-dehydroquinate dehydratase (Q3Z247; by sequence model)
- Shouchella clausii (strain KSM-K16) (Alkalihalobacillus clausii): aroD, 3-dehydroquinate dehydratase (Q5WKM9; by sequence model)
- Sinorhizobium medicae (strain WSM419) (Ensifer medicae): aroQ, 3-dehydroquinate dehydratase (A6U828; by sequence model)
- Sodalis glossinidius (strain morsitans): aroQ, 3-dehydroquinate dehydratase (Q2NWP6; by sequence model)
- Sordaria macrospora (strain ATCC MYA-333 / DSM 997 / K(L3346) / K-hell): SMAC_02366, Pentafunctional AROM polypeptide (D1ZA70; by sequence model); qutE, Catabolic 3-dehydroquinase (D1ZR99; by sequence model)
- Staphylococcus aureus (strain COL): aroD, 3-dehydroquinate dehydratase (Q5HHL2; by sequence model)
- Staphylococcus aureus (strain JH1): aroD, 3-dehydroquinate dehydratase (A6TZT3; by sequence model)
- Staphylococcus aureus (strain JH9): aroD, 3-dehydroquinate dehydratase (A5IR07; by sequence model)
- Staphylococcus aureus (strain MRSA252): aroD, 3-dehydroquinate dehydratase (Q6GII7; by sequence model)
- Staphylococcus aureus (strain MSSA476): aroD, 3-dehydroquinate dehydratase (Q6GB27; by sequence model)
- Staphylococcus aureus (strain MW2): aroD, 3-dehydroquinate dehydratase (Q8NXI0; by sequence model)
- Staphylococcus aureus (strain Mu3 / ATCC 700698): aroD, 3-dehydroquinate dehydratase (A7X013; by sequence model)
- Staphylococcus aureus (strain Mu50 / ATCC 700699): aroD, 3-dehydroquinate dehydratase (P63586; by sequence model)
- Staphylococcus aureus (strain N315): aroD, 3-dehydroquinate dehydratase (P63587; by sequence model)
- Staphylococcus aureus (strain NCTC 8325 / PS 47): aroD, 3-dehydroquinate dehydratase (Q2G002; by sequence model)
- Staphylococcus aureus (strain Newman): aroD, 3-dehydroquinate dehydratase (A6QFB2; by sequence model)
- Staphylococcus aureus (strain USA300 / TCH1516): aroD, 3-dehydroquinate dehydratase (A8Z1D4; by sequence model)
- Staphylococcus aureus (strain USA300): aroD, 3-dehydroquinate dehydratase (Q2FIJ1; by sequence model)
- Staphylococcus aureus (strain bovine RF122 / ET3-1): aroD, 3-dehydroquinate dehydratase (Q2YWJ9; by sequence model)
- Staphylococcus carnosus (strain TM300): aroD, 3-dehydroquinate dehydratase (B9DJG9; by sequence model)
- Staphylococcus epidermidis (strain ATCC 12228 / FDA PCI 1200): aroD, 3-dehydroquinate dehydratase (Q8CPX1; by sequence model)
- Staphylococcus epidermidis (strain ATCC 35984 / DSM 28319 / BCRC 17069 / CCUG 31568 / BM 3577 / RP62A): aroD, 3-dehydroquinate dehydratase (Q5HQR7; by sequence model)
- Staphylococcus haemolyticus (strain JCSC1435): aroD, 3-dehydroquinate dehydratase (Q4L4R1; by sequence model)
- Staphylococcus saprophyticus subsp. saprophyticus (strain ATCC 15305 / DSM 20229 / NCIMB 8711 / NCTC 7292 / S-41): aroD, 3-dehydroquinate dehydratase (Q49W41; by sequence model)
- Stenotrophomonas maltophilia (strain K279a): aroQ, 3-dehydroquinate dehydratase (B2FJN5; by sequence model)
- Stenotrophomonas maltophilia (strain R551-3): aroQ, 3-dehydroquinate dehydratase (B4SKN8; by sequence model)
- Streptococcus agalactiae serotype III (strain NEM316): aroD, 3-dehydroquinate dehydratase (Q8E4F2; by sequence model)
- Streptococcus agalactiae serotype Ia (strain ATCC 27591 / A909 / CDC SS700): aroD, 3-dehydroquinate dehydratase (Q3K0D3; by sequence model)
- Streptococcus agalactiae serotype V (strain ATCC BAA-611 / 2603 V/R): aroD, 3-dehydroquinate dehydratase (Q8DYU4; by sequence model)
- Streptococcus equi subsp. equi (strain 4047): aroD, 3-dehydroquinate dehydratase (C0M8T8; by sequence model)
- Streptococcus equi subsp. zooepidemicus (strain H70): aroD, 3-dehydroquinate dehydratase (C0MGL4; by sequence model)
- Streptococcus equi subsp. zooepidemicus (strain MGCS10565): aroD, 3-dehydroquinate dehydratase (B4U2K6; by sequence model)
- Streptococcus gordonii (strain Challis / ATCC 35105 / BCRC 15272 / CH1 / DL1 / V288): aroD, 3-dehydroquinate dehydratase (A8AXZ6; by sequence model)
- Streptococcus mutans serotype c (strain ATCC 700610 / UA159): aroD, 3-dehydroquinate dehydratase (Q8DUW4; by sequence model)
- Streptococcus pneumoniae (strain 70585): aroD, 3-dehydroquinate dehydratase (C1C7X8; by sequence model)
- Streptococcus pneumoniae (strain ATCC 700669 / Spain 23F-1): aroD, 3-dehydroquinate dehydratase (B8ZKM6; by sequence model)
- Streptococcus pneumoniae (strain ATCC BAA-255 / R6): aroD, 3-dehydroquinate dehydratase (P63589; by sequence model)
- Streptococcus pneumoniae (strain CGSP14): aroD, 3-dehydroquinate dehydratase (B2IQJ5; by sequence model)
- Streptococcus pneumoniae (strain Hungary19A-6): aroD, 3-dehydroquinate dehydratase (B1ICH8; by sequence model)
- Streptococcus pneumoniae (strain JJA): aroD, 3-dehydroquinate dehydratase (C1CEW6; by sequence model)
- Streptococcus pneumoniae (strain P1031): aroD, 3-dehydroquinate dehydratase (C1CL86; by sequence model)
- Streptococcus pneumoniae (strain Taiwan19F-14): aroD, 3-dehydroquinate dehydratase (C1CQX8; by sequence model)
- Streptococcus pneumoniae serotype 19F (strain G54): aroD, 3-dehydroquinate dehydratase (B5E5N5; by sequence model)
- Streptococcus pneumoniae serotype 2 (strain D39 / NCTC 7466): aroD, 3-dehydroquinate dehydratase (Q04JX0; by sequence model)
- Streptococcus pneumoniae serotype 4 (strain ATCC BAA-334 / TIGR4): aroD, 3-dehydroquinate dehydratase (P63588; by sequence model)
- Streptococcus pyogenes serotype M1: aroD, 3-dehydroquinate dehydratase (P63590; by sequence model)
- Streptococcus pyogenes serotype M12 (strain MGAS2096): aroD, 3-dehydroquinate dehydratase (Q1JCG7; by sequence model)
- Streptococcus pyogenes serotype M12 (strain MGAS9429): aroD, 3-dehydroquinate dehydratase (Q1JME5; by sequence model)
- Streptococcus pyogenes serotype M18 (strain MGAS8232): aroD, 3-dehydroquinate dehydratase (P63592; by sequence model)
- Streptococcus pyogenes serotype M2 (strain MGAS10270): aroD, 3-dehydroquinate dehydratase (Q1JHJ2; by sequence model)
- Streptococcus pyogenes serotype M28 (strain MGAS6180): aroD, 3-dehydroquinate dehydratase (Q48U89; by sequence model)
- Streptococcus pyogenes serotype M3 (strain ATCC BAA-595 / MGAS315): aroD, 3-dehydroquinate dehydratase (P0CZ74; by sequence model)
- Streptococcus pyogenes serotype M3 (strain SSI-1): aroD, 3-dehydroquinate dehydratase (P0CZ75; by sequence model)
- Streptococcus pyogenes serotype M4 (strain MGAS10750): aroD, 3-dehydroquinate dehydratase (Q1J7B3; by sequence model)
- Streptococcus pyogenes serotype M49 (strain NZ131): aroD, 3-dehydroquinate dehydratase (B5XKU3; by sequence model)
- Streptococcus pyogenes serotype M5 (strain Manfredo): aroD, 3-dehydroquinate dehydratase (A2RF79; by sequence model)
- Streptococcus pyogenes serotype M6 (strain ATCC BAA-946 / MGAS10394): aroD, 3-dehydroquinate dehydratase (Q5XCT7; by sequence model)
- Streptococcus sanguinis (strain SK36): aroD, 3-dehydroquinate dehydratase (A3CNV9; by sequence model)
- Streptococcus suis (strain 05ZYH33): aroD, 3-dehydroquinate dehydratase (A4VVU0; by sequence model)
- Streptococcus suis (strain 98HAH33): aroD, 3-dehydroquinate dehydratase (A4W247; by sequence model)
- Streptococcus thermophilus (strain ATCC BAA-250 / LMG 18311): aroD, 3-dehydroquinate dehydratase (Q5M558; by sequence model)
- Streptococcus thermophilus (strain ATCC BAA-491 / LMD-9): aroD, 3-dehydroquinate dehydratase (Q03LH6; by sequence model)
- Streptococcus thermophilus (strain CNRZ 1066): aroD, 3-dehydroquinate dehydratase (Q5M0M2; by sequence model)
- Streptomyces avermitilis (strain ATCC 31267 / DSM 46492 / JCM 5070 / NBRC 14893 / NCIMB 12804 / NRRL 8165 / MA-4680): aroQ, 3-dehydroquinate dehydratase (Q829X9; by sequence model)
- Streptomyces coelicolor (strain ATCC BAA-471 / A3(2) / M145): aroQ, 3-dehydroquinate dehydratase (P15474)
- Stutzerimonas stutzeri (strain A1501) (Pseudomonas stutzeri): aroQ, 3-dehydroquinate dehydratase (A4VPK2; by sequence model)
- Sulfolobus acidocaldarius (strain ATCC 33909 / DSM 639 / JCM 8929 / NBRC 15157 / NCIMB 11770): aroD, 3-dehydroquinate dehydratase (Q4JC71; by sequence model)
- Sulfurimonas denitrificans (strain ATCC 33889 / DSM 1251) (Thiomicrospira denitrificans (strain ATCC 33889 / DSM 1251)): aroQ, 3-dehydroquinate dehydratase (Q30SR5; by sequence model)
- Sulfurisphaera tokodaii (strain DSM 16993 / JCM 10545 / NBRC 100140 / 7) (Sulfolobus tokodaii): aroD, 3-dehydroquinate dehydratase (Q96Y90; by sequence model)
- Sulfurovum sp. (strain NBC37-1): aroQ, 3-dehydroquinate dehydratase (A6Q936; by sequence model)
- Synechococcus sp. (strain CC9605): aroQ, 3-dehydroquinate dehydratase (Q3AMA6; by sequence model)
- Synechococcus sp. (strain CC9902): aroQ, 3-dehydroquinate dehydratase (Q3AWG6; by sequence model)
- Synechococcus sp. (strain RCC307): aroQ, 3-dehydroquinate dehydratase (A5GR50; by sequence model)
- Synechococcus sp. (strain WH7803): aroQ, 3-dehydroquinate dehydratase (A5GJ60; by sequence model)
- Synechocystis sp. (strain ATCC 27184 / PCC 6803 / Kazusa): aroQ, 3-dehydroquinate dehydratase (P73367)
- Syntrophobacter fumaroxidans (strain DSM 10017 / MPOB): aroD, 3-dehydroquinate dehydratase (A0LLU8; by sequence model)
- Syntrophotalea carbinolica (strain DSM 2380 / NBRC 103641 / GraBd1) (Pelobacter carbinolicus): aroD, 3-dehydroquinate dehydratase (Q3A2I0; by sequence model); aroQ, 3-dehydroquinate dehydratase (Q3A2J0; by sequence model)
- Talaromyces marneffei (strain ATCC 18224 / CBS 334.59 / QM 7333) (Penicillium marneffei): qutE, Catabolic 3-dehydroquinase (B6Q3C6; by sequence model); aroM-2, Pentafunctional AROM polypeptide 2 (B6QCA7; by sequence model); aroM-1, Pentafunctional AROM polypeptide 1 (B6QWH9; by sequence model)
- Talaromyces stipitatus (strain ATCC 10500 / CBS 375.48 / QM 6759 / NRRL 1006) (Penicillium stipitatum): aroM, Pentafunctional AROM polypeptide (B8M0U4; by sequence model); qutE, Catabolic 3-dehydroquinase (P0CI61; by sequence model)
- Teredinibacter turnerae (strain ATCC 39867 / T7901): aroQ, 3-dehydroquinate dehydratase (C5BP61; by sequence model)
- Thanatephorus cucumeris (Black scurf of potato) (Rhizoctonia solani): Pentafunctional AROM polypeptide (Q8J294; by sequence model)
- Thermoanaerobacter pseudethanolicus (strain ATCC 33223 / 39E) (Clostridium thermohydrosulfuricum): aroQ, 3-dehydroquinate dehydratase (B0K9C6; by sequence model)
- Thermoanaerobacter sp. (strain X514): aroQ, 3-dehydroquinate dehydratase (B0K0T3; by sequence model)
- Thermococcus gammatolerans (strain DSM 15229 / JCM 11827 / EJ3): aroD, 3-dehydroquinate dehydratase (C5A786; by sequence model)
- Thermococcus kodakarensis (strain ATCC BAA-918 / JCM 12380 / KOD1) (Pyrococcus kodakaraensis (strain KOD1)): aroD, 3-dehydroquinate dehydratase (Q5JFV1; by sequence model)
- Thermococcus onnurineus (strain NA1): aroD, 3-dehydroquinate dehydratase (B6YX10; by sequence model)
- Thermodesulfovibrio yellowstonii (strain ATCC 51303 / DSM 11347 / YP87): aroD, 3-dehydroquinate dehydratase (B5YH80; by sequence model)
- Thermoplasma acidophilum (strain ATCC 25905 / DSM 1728 / JCM 9062 / NBRC 15155 / AMRC-C165): aroD, 3-dehydroquinate dehydratase (Q9HLV9; by sequence model)
- Thermoplasma volcanium (strain ATCC 51530 / DSM 4299 / JCM 9571 / NBRC 15438 / GSS1): aroD, 3-dehydroquinate dehydratase (Q97CA8; by sequence model)
- Thermosynechococcus vestitus (strain NIES-2133 / IAM M-273 / BP-1): aroQ, 3-dehydroquinate dehydratase (Q8DLJ7; by sequence model)
- Thermotoga maritima (strain ATCC 43589 / DSM 3109 / JCM 10099 / NBRC 100826 / MSB8): aroQ, 3-dehydroquinate dehydratase (Q9WYI4)
- Thermotoga neapolitana (strain ATCC 49049 / DSM 4359 / NBRC 107923 / NS-E): aroQ, 3-dehydroquinate dehydratase (B9KBV1; by sequence model)
- Thermotoga petrophila (strain ATCC BAA-488 / DSM 13995 / JCM 10881 / RKU-1): aroQ, 3-dehydroquinate dehydratase (A5IK69; by sequence model)
- Thermotoga sp. (strain RQ2): aroQ, 3-dehydroquinate dehydratase (B1L9E1; by sequence model)
- Thermus thermophilus (strain ATCC 27634 / DSM 579 / HB8): aroQ, 3-dehydroquinate dehydratase (Q5SIL5; by sequence model)
- Thermus thermophilus (strain ATCC BAA-163 / DSM 7039 / HB27): aroQ, 3-dehydroquinate dehydratase (Q72IZ2; by sequence model)
- Thioalkalivibrio sulfidiphilus (strain HL-EbGR7): aroQ, 3-dehydroquinate dehydratase (B8GUV7; by sequence model)
- Tolumonas auensis (strain DSM 9187 / NBRC 110442 / TA 4): aroQ, 3-dehydroquinate dehydratase (C4LAE7; by sequence model)
- Trichlorobacter lovleyi (strain ATCC BAA-1151 / DSM 17278 / SZ) (Geobacter lovleyi): aroQ, 3-dehydroquinate dehydratase (B3E9N5; by sequence model)
- Trichodesmium erythraeum (strain IMS101): aroQ, 3-dehydroquinate dehydratase (Q111G7; by sequence model)
- Uncinocarpus reesii (strain UAMH 1704) (Gymnoascus siglerae): UREG_07217, Pentafunctional AROM polypeptide (C4JYG6; by sequence model)
- Variovorax paradoxus (strain S110): aroQ, 3-dehydroquinate dehydratase (C5CU07; by sequence model)
- Verticillium alfalfae (strain VaMs.102 / ATCC MYA-4576 / FGSC 10136) (Verticillium wilt of alfalfa) (Verticillium albo-atrum): VDBG_03429, Pentafunctional AROM polypeptide (C9SE96; by sequence model); qutE, Catabolic 3-dehydroquinase (C9SU87; by sequence model)
- Vesicomyosocius okutanii subsp. Calyptogena okutanii (strain HA): aroQ, 3-dehydroquinate dehydratase (A5CVG7; by sequence model)
- Vibrio cholerae serotype O1 (strain ATCC 39315 / El Tor Inaba N16961): aroQ, 3-dehydroquinate dehydratase (Q9KV60; by sequence model)
- Vibrio cholerae serotype O1 (strain ATCC 39541 / Classical Ogawa 395 / O395): aroQ, 3-dehydroquinate dehydratase (A5F3S6; by sequence model)
- Vibrio cholerae serotype O1 (strain M66-2): aroQ, 3-dehydroquinate dehydratase (C3LQQ3; by sequence model)
- Vibrio parahaemolyticus serotype O3:K6 (strain RIMD 2210633): aroQ, 3-dehydroquinate dehydratase (Q87KU6; by sequence model)
- Vibrio vulnificus (strain CMCP6): aroQ, 3-dehydroquinate dehydratase (Q8DD00; by sequence model)
- Vibrio vulnificus (strain YJ016): aroQ, 3-dehydroquinate dehydratase (Q7MGU2; by sequence model)
- Wolinella succinogenes (strain ATCC 29543 / DSM 1740 / CCUG 13145 / JCM 31913 / LMG 7466 / NCTC 11488 / FDC 602W) (Vibrio succinogenes): aroQ, 3-dehydroquinate dehydratase (Q7M8I1; by sequence model)
- Xanthomonas campestris pv. campestris (strain 8004): aroQ, 3-dehydroquinate dehydratase (Q4UZB2; by sequence model)
- Xanthomonas campestris pv. campestris (strain ATCC 33913 / DSM 3586 / NCPPB 528 / LMG 568 / P 25): aroQ, 3-dehydroquinate dehydratase (Q8PD27; by sequence model)
- Xanthomonas campestris pv. campestris (strain B100): aroQ, 3-dehydroquinate dehydratase (B0RN47; by sequence model)
- Xanthomonas citri pv. citri (strain 306): aroQ, 3-dehydroquinate dehydratase (Q8PPZ9; by sequence model)
- Xanthomonas euvesicatoria pv. vesicatoria (strain 85-10) (Xanthomonas campestris pv. vesicatoria): aroQ, 3-dehydroquinate dehydratase (Q3BY66; by sequence model)
- Xanthomonas oryzae pv. oryzae (strain MAFF 311018): aroQ, 3-dehydroquinate dehydratase (Q2P849; by sequence model)
- Xanthomonas oryzae pv. oryzae (strain PXO99A): aroQ, 3-dehydroquinate dehydratase (B2SR68; by sequence model)
- Xylella fastidiosa (strain 9a5c): aroQ, 3-dehydroquinate dehydratase (Q9PH97; by sequence model)
- Xylella fastidiosa (strain M23): aroQ, 3-dehydroquinate dehydratase (B2I663; by sequence model)
- Xylella fastidiosa (strain Temecula1 / ATCC 700964): aroQ, 3-dehydroquinate dehydratase (Q87F94; by sequence model)
- Yarrowia lipolytica (strain CLIB 122 / E 150) (Yeast) (Candida lipolytica): ARO1, Pentafunctional AROM polypeptide (Q6C1X5; by sequence model)
- Yersinia enterocolitica serotype O:8 / biotype 1B (strain NCTC 13174 / 8081): aroQ, 3-dehydroquinate dehydratase (A1JRK0; by sequence model)
- Yersinia pestis: aroQ, 3-dehydroquinate dehydratase (Q8ZAX1; by sequence model)
- Yersinia pestis (strain Pestoides F): aroQ, 3-dehydroquinate dehydratase (A4THC4; by sequence model)
- Yersinia pestis bv. Antiqua (strain Angola): aroQ, 3-dehydroquinate dehydratase (A9R1Y4; by sequence model)
- Yersinia pestis bv. Antiqua (strain Antiqua): aroQ, 3-dehydroquinate dehydratase (Q1C1N7; by sequence model)
- Yersinia pestis bv. Antiqua (strain Nepal516): aroQ, 3-dehydroquinate dehydratase (Q1CDU2; by sequence model)
- Yersinia pseudotuberculosis serotype I (strain IP32953): aroQ, 3-dehydroquinate dehydratase (Q665E8; by sequence model)
- Yersinia pseudotuberculosis serotype IB (strain PB1/+): aroQ, 3-dehydroquinate dehydratase (B2K461; by sequence model)
- Yersinia pseudotuberculosis serotype O:1b (strain IP 31758): aroQ, 3-dehydroquinate dehydratase (A7FDQ8; by sequence model)
- Yersinia pseudotuberculosis serotype O:3 (strain YPIII): aroQ, 3-dehydroquinate dehydratase (B1JKF8; by sequence model)
- Zygosaccharomyces rouxii (Yeast) (Saccharomyces rouxii): ARO1, Pentafunctional AROM polypeptide (C5DVG6; by sequence model)

Literature: PMID:25072253, PMID:11937054, PMID:12387860, PMID:2306211, PMID:10360352, PMID:21087925
